MetaCyc pathway: phenylethylamine degradation II

3 reactions in ModelSEED biochemistry, ordered through shared intermediates.

1. rxn21898 | RXN-11510.c | H2O + Phenethylamine + Acceptor <=> NH3 + H+ + alpha-Tolualdehyde + Donor-H2 | EC 1.4.99.-
2. rxn01840 | Phenylacetaldehyde:NAD+ oxidoreductase | H2O + NAD + alpha-Tolualdehyde <=> NADH + H+ + PACT | EC 1.2.1.39, 1.2.1.5; dG'0 7.1 +/- 0.5 kcal/mol (eQuilibrator)
3. rxn20533 | phenylacetaldehyde:NAD+ oxidoreductase | H2O + NAD + alpha-Tolualdehyde => NADH + 2 H+ + Phenylacetic acid | EC 1.2.1.39; dG'0 -7.9 +/- 0.6 kcal/mol (eQuilibrator)

Classes: Phenylethylamine Degradation; Phenolic Compound Degradation; Amine and Polyamine Degradation; Aromatic Compound Degradation; Degradation/Utilization/Assimilation